A compound

Properties:
* Formula: C5H10O5
* Exact mass: 150.0528
* Mol weight: 150.1299

This compound is alpha-D-Ribulose.
KEGG compound C08354

Comment:
* D-Ribulose

Cross-references:
* CAS: 131064-69-2
* PubChem: 10551
* ChEBI: 28552
* NIKKAJI: J1.057.977E
